Pathway: dTTP biosynthesis
Organism: Rickettsia felis (strain ATCC VR-1525 / URRWXCal2) (Rickettsia azadi)

Class: Pyrimidine metabolism

Member: Flavin-dependent thymidylate synthase, gene thyX (RF_0491), UniProt Q4UM78, EC 2.1.1.148
  dUMP + (6R)-5,10-methylene-5,6,7,8-tetrahydrofolate + NADPH + H(+) = dTMP + (6S)-5,6,7,8-tetrahydrofolate + NADP(+) [RHEA:29043]
  Cofactors: FAD
  Function: Catalyzes the reductive methylation of 2'-deoxyuridine-5'-monophosphate (dUMP) to 2'-deoxythymidine-5'-monophosphate (dTMP) while utilizing 5,10-methylenetetrahydrofolate (mTHF) as the methyl donor, and NADPH and FADH(2) as the reductant.
  Evidence for the pathway: by sequence model
